Relations of Homo sapiens RFC4 in Comparative Toxicogenomics Database, through Pathway Commons
Pathway Commons computed the links between genes from records about chemicals. Many just mean that two genes share a chemical or a treatment in the cited papers.

RFC4 has its expression controlled by CYP3A4 [PMID 33884520]; FGF2 [PMID 37664457]; TP53 [PMID 15016801].
RFC4 has its state changed by OGA.
RFC4 is affected by 17beta-estradiol [PMID 23019147]; 2,3,7,8-tetrachlorodibenzodioxine [PMID 21215274, 21570461, 21802500, 22574217, 34747641]; 2,3-dimethoxynaphthalene-1,4-dione [PMID 19031421]; 2-methylcholine [PMID 21179406]; 5-aza-2'-deoxycytidine [PMID 17630775]; 5-fluorouracil; CGP 52608 [PMID 28238834]; Copper [PMID 20971185]; Dasatinib [PMID 20579391]; Enterolactone [PMID 19167446]; Glyphosate [PMID 31295307]; N(alpha)-methyl-L-tryptophan [PMID 31054353]; Resveratrol [PMID 15767336, 19167446]; aflatoxin B1 [PMID 20106945, 22100608]; all-trans-retinoic acid [PMID 18230668, 33167477]; aristolochic acid A [PMID 33212167]; atrazine [PMID 22378314]; benzo[a]pyrene [PMID 17879257, 21802500, 22228805, 27901495, 32234424, 33411230]; benzo[a]pyrene diol epoxide I [PMID 20382639]; bis(2-chloroethyl) sulfide [PMID 25102026]; bisphenol A [PMID 29275510]; cadmium dichloride [PMID 26472689]; calcitriol [PMID 21592394]; cannabidiol [PMID 36519830]; cobalt dichloride [PMID 19320972, 19376846].
RFC4 is affected by copper(II) sulfate [PMID 19549813]; coumestrol [PMID 19167446]; crocidolite asbestos [PMID 29523930]; cyclosporin A [PMID 20106945, 21632981, 25562108]; dicrotophos [PMID 28302478]; dioxygen [PMID 26516004]; enzyme inhibitor [PMID 23301498]; ethanol [PMID 29432896]; folic acid [PMID 24657277]; ivermectin [PMID 32959892]; leflunomide [PMID 28988120]; menadione [PMID 20044591]; methotrexate [PMID 24657277]; mitomycin C [PMID 12760830]; nickel subsulfide [PMID 12760830]; ochratoxin A [PMID 22124623]; paracetamol [PMID 21420995, 22230336]; pesticide [PMID 28396702]; phenobarbital [PMID 19159669, 23091169]; phorbol 13-acetate 12-myristate [PMID 19031421]; picoxystrobin [PMID 33512557]; quercetin [PMID 21632981]; rotenone [PMID 18191903]; sodium dichromate [PMID 12760830]; sunitinib [PMID 31533062].
RFC4 is affected by testosterone [PMID 21592394]; tetrahydropalmatine [PMID 20109541]; titanium dioxide [PMID 23825117]; troglitazone [PMID 19140230]; valproic acid [PMID 23179753, 29154799, 29427782].
RFC4 is in a complex with RORA.